Curated chemical-gene interactions, Comparative Toxicogenomics Database
Organism: Gallus gallus

Effects on cell and tissue processes:
- [Thiram affects taurine metabolic process] which results in decreased abundance of the compound, in Heart (PMID 36288636)

Compound: Taurolithocholic Acid (MeSH D013658)
